# Oxetorone fumarate (USAN)
KEGG drug D05290

Properties
* Formula: C21H21NO2. C4H4O4
* Exact mass: 435.1682
* Mol weight: 435.47

Efficacy
* Analgesic, Antimigraine

Classification
* Anatomical Therapeutic Chemical (ATC) classification > N NERVOUS SYSTEM > N02 ANALGESICS > N02C ANTIMIGRAINE PREPARATIONS > N02CX Other antimigraine preparations > N02CX06 Oxetorone

Comment
* ATC code: N02CX06
* Chemical structure group: DG00844

Cross-references
* CAS: 34522-46-8
* PubChem: 47206993
* LigandBox: D05290
* J-GLOBAL: J244.515H
